EIF3D: innate immunity interactions
Curated in InnateDB. Organism: Homo sapiens.

Complex of 11 interactors (physical association). coimmunoprecipitation, epithelial cell, cervical cancer cell line, PMID 18628297
EIF3D interacts with GFI1 (physical association). two hybrid, PMID 19506020
RNF2 interacts with EIF3D (physical association). anti bait coimmunoprecipitation, epithelial cell, prostate gland, PMID 24457600; affinity chromatography technology, PMID 24457600